Organism: Saccharomyces cerevisiae S288C
EC: 2.4.1.34
Location: Membrane; Multi-pass membrane protein
General function: Involved in 1,3-beta-D-glucan synthase activity
Specific function: Alternate catalytic subunit of the 1,3-beta-glucan synthase (GS). Synthesizes 1,3-beta-glucan, a major structural component of the yeast cell wall. Required for spore wall assembly. Negative regulation of activity by SMK1 is important for spore wall deposition. Activity is positively regulated by RHO1

Pathways:
Starch and sucrose metabolism (PW002481); Stress-activated signalling pathways: cell wall stress test 1 (PW007861); Starch and sucrose metabolism (ec00500)

Metabolites:
Uridine diphosphate glucose; Uridine 5'-diphosphate; UDP-D-glucose; hydron; 1,3-beta-D-Glucan

Gene Ontology:
Component: protein complex; 1,3-beta-glucan synthase complex; cell part; membrane; macromolecular complex
Function: UDP-glycosyltransferase activity; UDP-glucosyltransferase activity; 1,3-beta-glucan synthase activity; catalytic activity; transferase activity; transferase activity, transferring glycosyl groups
Process: polysaccharide metabolic process; glucan metabolic process; cellular glucan metabolic process; beta-glucan metabolic process; 1,3-beta-glucan metabolic process; 1,3-beta-glucan biosynthetic process; metabolic process; primary metabolic process; carbohydrate metabolic process

References:
PMID 7649185, PMID 7565718, PMID 16273108, PMID 9290212, PMID 9169869, PMID 8662910, PMID 12872131, PMID 15166135, PMID 16116083, PMID 16847258, PMID 17158736, PMID 18407956

Protein: 1,3-beta-glucan synthase component GSC2 (GSC2, YGR032W, UniProt P40989); also called 1,3-beta-D-glucan-UDP glucosyltransferase, FK506 sensitivity protein 2, Glucan synthase of cerevisiae protein 2